Fructose and mannose metabolism in an organism that the file does not name
Subsystem of OptFlux repository model iCyc792, a genome-scale metabolic model of an organism that the file does not name. It holds 6 reactions and 8 genes.
The model file names no subsystems; reactions are grouped by the subsystem or pathway that their identifiers have in BiGG, VMH, KEGG or MetaCyc, so a group may be only a fragment of its pathway.

- D-mannose-6-phosphate ⇌ D-Mannose1-phosphate in the cytosol. D-Mannose 6-phosphate 1,6-phosphomutase (EC 5.4.2.8), encoded by PCC7424_0525 or PCC7424_4933.
- GDP + D-Mannose1-phosphate → H+ + Phosphate + GDP-mannose in the cytosol. GDP:D-mannose-1-phosphate guanylyltransferase (EC 2.7.7.22), encoded by PCC7424_2951.
- GDP-mannose → H2O + GDP-4-dehydro-D-rhamnose in the cytosol. GDPmannose 4,6-hydro-lyase (EC 4.2.1.47), encoded by PCC7424_3395 or PCC7424_3251.
- NADP + GDP-L-fucose ⇌ H+ + NADPH + GDP-4-dehydro-D-rhamnose in the cytosol. GDP-L-fucose:NADP+ 4-oxidoreductase (3,5-epimerizing) (EC 1.1.1.271), encoded by PCC7424_3396.
- H+ + GTP + D-Mannose1-phosphate → PPi + GDP-mannose in the cytosol. GTP:alpha-D-mannose-1-phosphate guanylyltransferase (EC 2.7.7.13), encoded by PCC7424_0525.
- D-fructose-1-phosphate ⇌ Glycerone-phosphate + D-Glyceraldehyde in the cytosol. D-Fructose 1-phosphate D-glyceraldehyde-3-phosphate-lyase (EC 4.1.2.13), encoded by PCC7424_4002 or PCC7424_0166.